Reaction: UMP + H(+) + 3-O-(6-O-alpha-D-xylosylphospho-alpha-D-mannopyranosyl)-alpha-D-mannopyranose = UDP-alpha-D-xylose + 3-alpha-D-mannopyranosyl-alpha-D-mannopyranose
Mass and charge balanced.
Compounds:
- UMP (MNXM1104823; chebi:57865), C9H11N2O9P, charge -2, SMILES O=C1C=CN([C@@H]2O[C@H](COP(=O)([O-])[O-])[C@@H](O)[C@H]2O)C(=O)N1
- H(+) (MNXM1; mnx:PROTON), H, charge 1, SMILES [H+]
- 3-O-(6-O-alpha-D-xylosylphospho-alpha-D-mannopyranosyl)-alpha-D-mannopyranose (MNXM4991; chebi:61665), C17H30O18P, charge -1, SMILES O=P([O-])(OC[C@H]1O[C@H](O[C@@H]2[C@H](O)[C@@H](O)O[C@H](CO)[C@H]2O)[C@@H](O)[C@@H](O)[C@@H]1O)O[C@H]1OC[C@@H](O)[C@H](O)[C@H]1O
- UDP-alpha-D-xylose (MNXM1363954; chebi:57632), C14H20N2O16P2, charge -2, SMILES O=C1C=CN([C@@H]2O[C@H](COP(=O)([O-])OP(=O)([O-])O[C@H]3OC[C@@H](O)[C@H](O)[C@H]3O)[C@@H](O)[C@H]2O)C(=O)N1
- 3-alpha-D-mannopyranosyl-alpha-D-mannopyranose (MNXM4325; chebi:61663), C12H22O11, charge 0, SMILES OC[C@H]1O[C@H](O[C@@H]2[C@H](O)[C@@H](O)O[C@H](CO)[C@H]2O)[C@@H](O)[C@@H](O)[C@@H]1O

The same reaction in each source database:
- KEGG: UDP-D-xylose + 3-O-alpha-D-Mannopyranosyl-alpha-D-mannopyranose <=> UMP + 3-O-(6-O-alpha-D-Xylosylphospho-alpha-D-mannopyranosyl)-alpha-D-mannopyranose
- MetaCyc: alpha-D-mannopyranosyl-(1,3)-alpha-D-mannopyranose + UDP-alpha-D-xylose = 3-O-(6-O-alpha-D-xylosylphospho-alpha-D-mannopyranosyl)-D-mannopyranose + UMP + H+
- Rhea: 3-alpha-D-mannopyranosyl-alpha-D-mannopyranose + UDP-alpha-D-xylose = 3-O-(6-O-alpha-D-xylosylphospho-alpha-D-mannopyranosyl)-alpha-D-mannopyranose + UMP + H(+)
- ModelSEED: UDP-xylose + 3-O-alpha-D-Mannopyranosyl-alpha-D-mannopyranose = H+ + UMP + 3-O-(6-O-alpha-D-Xylosylphospho-alpha-D-mannopyranosyl)-alpha-D-mannopyranose

Names: UDP-D-xylose:3-O-alpha-D-mannopyranosyl-alpha-D-mannopyranose xylosylphosphotransferase; 3-O-alpha-D-mannopyranosyl-alpha-D-mannopyranose xylosylphosphotransferase; R09642; XPT1
EC numbers: 2.7.8.32 (3-O-alpha-D-mannopyranosyl-alpha-D-mannopyranose xylosylphosphotransferase)
Source identifiers: KEGG R09642, MetaCyc RXN-11812, Rhea 28262, ModelSEED rxn16486
MetaNetX MNXR113057
